SOCS2 (Homo sapiens): relations recorded in Comparative Toxicogenomics Database
Pathway Commons computed the links between genes from records about chemicals. Many just mean that two genes share a chemical or a treatment in the cited papers.

SOCS2 has its expression controlled by NOG [PMID 27188386]; TGFB1 [PMID 21768398]; TNF [PMID 30547786].
SOCS2 is affected by (-)-demecolcine [PMID 23649840]; 17beta-estradiol [PMID 17272397, 19484750, 20660070, 21795739, 25210133, 31614463]; 17beta-hydroxy-17-methylestra-4,9,11-trien-3-one [PMID 16751804]; 17beta-hydroxy-5alpha-androstan-3-one [PMID 29581250]; 2,3,7,8-tetrachlorodibenzodioxine [PMID 15371557, 18343893, 19692669, 20106945, 21570461, 21632981 and 2 more]; 3,3',4,4',5-pentachlorobiphenyl [PMID 15371557, 19692669]; 5-aza-2'-deoxycytidine [PMID 23300844]; 9-cis-retinoic acid [PMID 15982314]; BKM120 [PMID 36139627]; CH-223191 [PMID 28655636]; Delta(9)-tetrahydrocannabinol [PMID 29691375]; Enterolactone [PMID 19167446]; Glyphosate [PMID 31295307]; N(alpha)-methyl-L-tryptophan [PMID 31054353]; Resveratrol [PMID 19167446, 19371625]; S-(1,2-dichlorovinyl)-L-cysteine [PMID 35811015]; Zinc deficiency [PMID 16979875, 18593933, 22171008]; afimoxifene [PMID 23373633]; aflatoxin B1 [PMID 20106945, 27153756]; all-trans-4-oxoretinoic acid [PMID 15982314]; all-trans-retinoic acid [PMID 15982314, 21934132]; antimycin A [PMID 33512557]; azoxystrobin [PMID 33512557]; benzo[a]pyrene [PMID 20106945, 21569818, 22316170, 27901495, 32234424]; benzoates [PMID 29472718].
SOCS2 is affected by bisphenol A [PMID 16029874, 25181051, 30248606, 33243503]; cadmium atom [PMID 21120746]; cadmium dichloride [PMID 33813002]; calcitriol [PMID 16002434, 21592394]; carbamazepine [PMID 25979313]; cisplatin [PMID 22023808, 23300844, 27392435]; clorgyline [PMID 19691856]; copper(II) sulfate [PMID 19549813]; coumestrol [PMID 19167446]; crocidolite asbestos [PMID 18687144]; cyclosporin A [PMID 20106945, 25562108, 27989131]; deguelin [PMID 33512557]; dicrotophos [PMID 28302478]; dorsomorphin [PMID 27188386]; doxorubicin [PMID 29803840]; entinostat [PMID 26272509, 27188386]; enzalutamide [PMID 29581250]; fenpyroximate [PMID 33512557]; formaldehyde [PMID 23649840, 28937961]; hexadecanoic acid [PMID 30547786]; isotretinoin [PMID 15982314]; leflunomide [PMID 19751817, 28988120]; lipopolysaccharide [PMID 12057914, 22169119, 25725100, 35811015]; mercury dibromide [PMID 26272509, 27188386]; methylmercury chloride [PMID 28001369].
SOCS2 is affected by nickel atom [PMID 24768652, 25583101]; niclosamide [PMID 36318118]; obeticholic acid [PMID 27939613]; oleic acid [PMID 30547786]; panobinostat [PMID 26272509, 27188386]; paracetamol [PMID 18544908, 21420995, 33387578]; phenobarbital [PMID 19159669]; phenylmercury acetate [PMID 26272509, 27188386]; phorbol 13-acetate 12-myristate [PMID 16979875]; picoxystrobin [PMID 33512557]; progesterone [PMID 20660070, 21768398, 23012394]; protein kinase inhibitor [PMID 28003376]; rotenone [PMID 28374803, 33512557]; silicon dioxide [PMID 25895662]; sodium arsenite [PMID 21281968, 25493608, 28283972, 28589171, 29361514, 34032870]; sotorasib [PMID 36139627]; sunitinib [PMID 31533062]; tebufenpyrad [PMID 33512557]; temozolomide [PMID 31758290]; testosterone [PMID 21592394]; trametinib [PMID 36139627]; trichostatin A [PMID 24935251]; tunicamycin [PMID 29453283]; urethane [PMID 28818685]; valproic acid [PMID 17292431, 21318169, 21427059, 25064622, 25979313, 29154799].
SOCS2 is affected by zinc sulfate [PMID 16330358].